Caption: Schematic representation of molecular changes from acute to chronic amphetamine exposures in ventral tegmental area (VTA) dopaminergic (DA) neurons. A, Acute exposure to amphetamine increases somatodendritic dopamine release in the VTA. Glutamate is released via activation of presynaptic D1 receptors. Glutamate activates the AMPA receptor and depolarizes the VTA neuron, opening NMDA receptors. The NMDA receptor activates the Ca2+ second-messenger pathway via calmodulin (CaM) that leads to activation of the CaM kinase (CaMK) and mitogen-activated protein (MAP) kinase pathways. The CaMK pathway phosphorylates CREB (PCREB), which activates gene expression in the nucleus. The CaMK pathway also activates the MAPK pathway that leads to ERK1/2 phosphorylation via activation of MAP kinase kinase kinase (MAPKKK, also known as Raf) and MAP kinase kinase (MEK). Phosphorylated extracellular signal-regulated kinase 1/2 (P-ERK1/2) phosphorylates P-CREB via activation of ribosomal S6 kinase 2 (Rsk-2). Another route of ERK1/2 phosphorylation in the VTA is via activation of the neurotrophic factor (NT) signaling pathway. Activation of these pathways by amphetamine leads to activation of gene expression including the Cav1.2 gene. The upstream transcriptional region of Cav1.2 gene contains cyclic AMP and calcium response element (CRE) and Activator Protein 1 (AP1) binding sites that bind CREB and the Fos family of transcription factors, activated by amphetamine. B, Following chronic exposure to amphetamine, the newly expressed Cav1.2 containing L-type Ca2+ channels (LTCCs) activates a phosphatase pathway in VTA dopamine neurons. Chronic amphetamine increases calcineurin (PP2B) expression that increases levels of MAP kinase phosphatase-1 (MKP-1). PERK1/ 2 also induces expression of MKP-1 that directly dephosphorylates P-ERK1/2. The phosphatase pathway in turn alters the pattern of downstream gene expression that contributes to long-lasting psychostimulant-induced molecular and behavioral changes. GLU = glutamate.
Paper: Psychostimulants, L-type Calcium Channels, Kinases, and Phosphatases. Anjali M. Rajadhyaksha, et al. Neuroscientist. ;11(5):494-502. PMC2706980, F3
Pathway figure: Molecular changes from acute to chronic amphetamine exposures in ventral tegmental area (VTA) dopaminergic (DA) neurons
